Oxo-glutarate-dehydrogenase-DH-lipoyl (cpd27764) in ModelSEED biochemistry

formula C15H29N2O2R2S2, charge 1; SMILES *CC(=O)[C@H](CCCCNC(=O)CCCCC(S)CCS)[NH2+]*

Synonyms: a [2-oxoglutarate dehydrogenase E2 protein] N6-dihydrolipoyl-L-lysine

MetaCyc Oxo-glutarate-dehydrogenase-DH-lipoyl

Consumed in:
- NAD + Oxo-glutarate-dehydrogenase-DH-lipoyl <=> NADH + H+ + Oxo-glutarate-dehydrogenase-lipoyl (rxn24411, EC 1.8.1.4)
- Succinyl-CoA + Oxo-glutarate-dehydrogenase-DH-lipoyl <=> CoA + Oxo-glutarate-dehydro-suc-DH-lipoyl (rxn25982, EC 2.3.1.61)
- NAD + Oxo-glutarate-dehydrogenase-DH-lipoyl <=> NADH + H+ + BCAA-dehydrogenase-lipoyl (rxn37654, EC 1.8.1.4)
- NAD + Oxo-glutarate-dehydrogenase-DH-lipoyl <=> NADH + H+ + Pyruvate-dehydrogenase-lipoate (rxn37656, EC 1.8.1.4)